Organism: Xanthobacter versatilis

Sub-pathway: L-leucine from 3-methyl-2-oxobutanoate
Step 2 of 4: 3-isopropylmalate dehydratase small subunit, gene leuD (Xaut_1185), UniProt A7IEJ1, EC 4.2.1.33
  (2R,3S)-3-isopropylmalate = (2S)-2-isopropylmalate [RHEA:32287]
  Function: Catalyzes the isomerization between 2-isopropylmalate and 3-isopropylmalate, via the formation of 2-isopropylmaleate.
  Evidence for the pathway: by sequence model

Pathway: L-leucine biosynthesis (amino-acid biosynthesis) in Xanthobacter versatilis.
